Organism: Mus musculus

Receptors in cell-cell communication lists:
Itga1+Itgb1: listed by LIANA mouse consensus
Itga10+Itgb1: listed by LIANA mouse consensus
Itga11+Itgb1: listed by LIANA mouse consensus
Itga2+Itgb1: listed by LIANA mouse consensus

Ligand: Col10a1
Protein name: Collagen alpha-1(X) chain